Curated chemical-gene interactions, Comparative Toxicogenomics Database (part 3 of 4)
Organism: Mus musculus

- [Fats, Unsaturated co-treated with the compound co-treated with Aspartame] affects the expression of MTFP1 mRNA (PMID 23783067)
- [Trans Fatty Acids co-treated with the compound] results in increased expression of MYO7A mRNA (PMID 22078008)
- [Fats, Unsaturated co-treated with the compound co-treated with Aspartame] affects the expression of NCOR1 mRNA (PMID 23783067)
- [the compound co-treated with Trans Fatty Acids] results in increased expression of NDUFA10 mRNA (PMID 19001666)
- [Fats, Unsaturated co-treated with the compound] affects the expression of NDUFA12 mRNA (PMID 23783067)
- [Fats, Unsaturated co-treated with the compound co-treated with Aspartame] affects the expression of NDUFA12 mRNA (PMID 23783067)
- [the compound co-treated with High Fructose Corn Syrup] results in increased expression of NDUFA13 mRNA (PMID 20111022)
- [Fats, Unsaturated co-treated with the compound] affects the expression of NDUFA5 mRNA (PMID 23783067)
- [Fats, Unsaturated co-treated with the compound co-treated with Aspartame] affects the expression of NDUFA5 mRNA (PMID 23783067)
- [the compound co-treated with High Fructose Corn Syrup] affects the expression of NDUFA5 mRNA (PMID 20111022)
- [Fats, Unsaturated co-treated with the compound] affects the expression of NDUFB10 mRNA (PMID 23783067)
- [Fats, Unsaturated co-treated with the compound co-treated with Aspartame] affects the expression of NDUFB10 mRNA (PMID 23783067)
- [Fats, Unsaturated co-treated with the compound] affects the expression of NDUFB2 mRNA (PMID 23783067)
- [Fats, Unsaturated co-treated with the compound co-treated with Aspartame] affects the expression of NDUFB2 mRNA (PMID 23783067)
- [the compound co-treated with Trans Fatty Acids] results in increased expression of NDUFB4 mRNA (PMID 19001666)
- [Fats, Unsaturated co-treated with the compound] affects the expression of NDUFB6 mRNA (PMID 23783067)
- [Fats, Unsaturated co-treated with the compound co-treated with Aspartame] affects the expression of NDUFB6 mRNA (PMID 23783067)
- [the compound co-treated with High Fructose Corn Syrup] results in increased expression of NDUFB8 mRNA (PMID 20111022)
- [Trans Fatty Acids co-treated with the compound] results in increased expression of NDUFC1 mRNA (PMID 22078008)
- [Fats, Unsaturated co-treated with the compound] affects the expression of NDUFS1 mRNA (PMID 23783067)
- [Fats, Unsaturated co-treated with the compound co-treated with Aspartame] affects the expression of NDUFS1 mRNA (PMID 23783067)
- [the compound co-treated with High Fructose Corn Syrup] affects the expression of NDUFS4 mRNA (PMID 20111022)
- [Fats, Unsaturated co-treated with the compound] affects the expression of NDUFS6 mRNA (PMID 23783067)
- [Fats, Unsaturated co-treated with the compound co-treated with Aspartame] affects the expression of NDUFS6 mRNA (PMID 23783067)
- [the compound co-treated with Trans Fatty Acids] results in increased expression of NDUFS7 mRNA (PMID 19001666)
- [Fats, Unsaturated co-treated with the compound] affects the expression of NDUFV1 mRNA (PMID 23783067)
- [Fats, Unsaturated co-treated with the compound co-treated with Aspartame] affects the expression of NDUFV1 mRNA (PMID 23783067)
- [Fats, Unsaturated co-treated with the compound co-treated with Aspartame] affects the expression of NF1 mRNA (PMID 23783067)
- Tea inhibits the reaction [the compound results in decreased expression of NFE2L2 mRNA] (PMID 29679905)
- Tea inhibits the reaction [the compound results in decreased expression of NFE2L2 protein] (PMID 29679905)
- Resveratrol inhibits the reaction [the compound results in increased expression of NFKB1 mRNA] (PMID 28708105)
- [Trans Fatty Acids co-treated with the compound] results in increased expression of NFYA mRNA (PMID 22078008)
- [the compound co-treated with Trans Fatty Acids] results in increased expression of NOL3 mRNA (PMID 19001666)
- [Fats, Unsaturated co-treated with the compound co-treated with Aspartame] affects the expression of NOTCH1 mRNA (PMID 23783067)
- [Fats, Unsaturated co-treated with the compound co-treated with Aspartame] affects the expression of NOX1 mRNA (PMID 23783067)
- [Trans Fatty Acids co-treated with the compound] results in increased expression of NPTX1 mRNA (PMID 22078008)
- [Plant Extracts co-treated with the compound] results in increased activity of NQO1 protein (PMID 26319613)
- the compound results in increased expression of and results in increased activity of NQO1 protein (PMID 25473020)
- Tea inhibits the reaction [the compound results in decreased expression of NQO1 mRNA] (PMID 29679905)
- [the compound co-treated with Trans Fatty Acids] results in decreased expression of NR0B2 mRNA (PMID 19001666)
- [Fats, Unsaturated co-treated with the compound co-treated with Aspartame] affects the expression of NR1I3 mRNA (PMID 23783067)
- [the compound co-treated with High Fructose Corn Syrup] results in decreased expression of NR1I3 mRNA (PMID 20111022)
- [Trans Fatty Acids co-treated with the compound] results in increased expression of NR4A2 mRNA (PMID 22078008)
- [Trans Fatty Acids co-treated with the compound] results in increased expression of NSMCE1 mRNA (PMID 22078008)
- [the compound co-treated with Trans Fatty Acids] results in increased expression of NUDT7 mRNA (PMID 19001666)
- [Fats, Unsaturated co-treated with the compound co-treated with Aspartame] affects the expression of ONECUT1 mRNA (PMID 23783067)
- [the compound co-treated with High Fructose Corn Syrup] results in increased expression of OR1AK2 mRNA (PMID 20111022)
- [the compound co-treated with High Fructose Corn Syrup] results in increased expression of OR1O4 mRNA (PMID 20111022)
- [the compound co-treated with High Fructose Corn Syrup] results in decreased expression of OR4C11 mRNA (PMID 20111022)
- [the compound co-treated with High Fructose Corn Syrup] results in decreased expression of OR8B36 mRNA (PMID 20111022)
- [the compound co-treated with Trans Fatty Acids] results in increased expression of PAQR4 mRNA (PMID 19001666)
- [the compound co-treated with Trans Fatty Acids] results in increased expression of PAQR7 mRNA (PMID 19001666)
- [the compound co-treated with Trans Fatty Acids] results in increased expression of PAQR9 mRNA (PMID 19001666)
- Resveratrol inhibits the reaction [the compound results in increased expression of PCK1 mRNA] (PMID 28708105)
- [the compound co-treated with Bezafibrate] results in decreased expression of PCK1 mRNA (PMID 21549692)
- [Trans Fatty Acids co-treated with the compound] results in increased expression of PDE3B mRNA (PMID 22078008)
- [Trans Fatty Acids co-treated with the compound] results in decreased expression of PDE6A mRNA (PMID 22078008)
- [the compound co-treated with Trans Fatty Acids] results in decreased expression of PDGFRA mRNA (PMID 19001666)
- [Fats, Unsaturated co-treated with the compound] affects the expression of PDHA2 mRNA (PMID 23783067)
- [Fats, Unsaturated co-treated with the compound co-treated with Aspartame] affects the expression of PDHA2 mRNA (PMID 23783067)
- [Fats, Unsaturated co-treated with the compound] affects the expression of PDHB mRNA (PMID 23783067)
- [Fats, Unsaturated co-treated with the compound co-treated with Aspartame] affects the expression of PDHB mRNA (PMID 23783067)
- [the compound co-treated with High Fructose Corn Syrup] results in increased expression of PDHX mRNA (PMID 20111022)
- [the compound co-treated with High Fructose Corn Syrup] results in increased expression of PDIA4 mRNA (PMID 20111022)
- [Trans Fatty Acids co-treated with the compound] results in increased expression of PDIA4 mRNA (PMID 22078008)
- [the compound co-treated with Trans Fatty Acids] results in increased expression of PDK1 mRNA (PMID 19001666)
- [the compound co-treated with High Fructose Corn Syrup] results in increased expression of PDK4 mRNA (PMID 20111022)
- [the compound co-treated with Trans Fatty Acids] results in increased expression of PECR mRNA (PMID 19001666)
- [the compound co-treated with Trans Fatty Acids] results in increased expression of PEMT mRNA (PMID 19001666)
- [Fats, Unsaturated co-treated with the compound] affects the expression of PEX1 mRNA (PMID 23783067)
- [Fats, Unsaturated co-treated with the compound co-treated with Aspartame] affects the expression of PEX1 mRNA (PMID 23783067)
- [Fats, Unsaturated co-treated with the compound] affects the expression of PEX11A mRNA (PMID 23783067)
- [Fats, Unsaturated co-treated with the compound co-treated with Aspartame] affects the expression of PEX11A mRNA (PMID 23783067)
- [Fats, Unsaturated co-treated with the compound] affects the expression of PEX13 mRNA (PMID 23783067)
- [Fats, Unsaturated co-treated with the compound co-treated with Aspartame] affects the expression of PEX13 mRNA (PMID 23783067)
- [Fats, Unsaturated co-treated with the compound] affects the expression of PEX5 mRNA (PMID 23783067)
- [Fats, Unsaturated co-treated with the compound co-treated with Aspartame] affects the expression of PEX5 mRNA (PMID 23783067)
- [Fats, Unsaturated co-treated with the compound] affects the expression of PEX7 mRNA (PMID 23783067)
- [Fats, Unsaturated co-treated with the compound co-treated with Aspartame] affects the expression of PEX7 mRNA (PMID 23783067)
- [Fats, Unsaturated co-treated with the compound] affects the expression of PFKFB2 mRNA (PMID 23783067)
- [Fats, Unsaturated co-treated with the compound co-treated with Aspartame] affects the expression of PFKFB2 mRNA (PMID 23783067)
- [Fats, Unsaturated co-treated with the compound] affects the expression of PFKFB4 mRNA (PMID 23783067)
- [Fats, Unsaturated co-treated with the compound co-treated with Aspartame] affects the expression of PFKFB4 mRNA (PMID 23783067)
- [Trans Fatty Acids co-treated with the compound] results in increased expression of PGAM1 mRNA (PMID 22078008)
- [the compound co-treated with Trans Fatty Acids] results in increased expression of PHKB mRNA (PMID 19001666)
- [Trans Fatty Acids co-treated with the compound] results in increased expression of PHLPP2 mRNA (PMID 22078008)
- [the compound co-treated with High Fructose Corn Syrup] results in increased expression of PLA2G12B mRNA (PMID 20111022)
- [the compound co-treated with Trans Fatty Acids] results in increased expression of PLA2G2E mRNA (PMID 19001666)
- [the compound co-treated with Trans Fatty Acids] results in decreased expression of PLAUR mRNA (PMID 19001666)
- [Trans Fatty Acids co-treated with the compound] results in increased expression of PLBD1 mRNA (PMID 22078008)
- [the compound co-treated with High Fructose Corn Syrup] results in increased expression of PLCG1 mRNA (PMID 20111022)
- [Fats, Unsaturated co-treated with the compound co-treated with Aspartame] affects the expression of PLD2 mRNA (PMID 23783067)
- [Fats, Unsaturated co-treated with the compound co-treated with Aspartame] affects the expression of PLXND1 mRNA (PMID 23783067)
- [the compound co-treated with High Fructose Corn Syrup] results in increased expression of PMF1 mRNA (PMID 20111022)
- [the compound co-treated with Trans Fatty Acids] results in increased expression of PMVK mRNA (PMID 19001666)
- [Fats, Unsaturated co-treated with the compound] affects the expression of POLG mRNA (PMID 23783067)
- [Fats, Unsaturated co-treated with the compound co-treated with Aspartame] affects the expression of POLG mRNA (PMID 23783067)
- [Bezafibrate co-treated with the compound] results in increased expression of PPARA mRNA (PMID 21549692)
- [Fats, Unsaturated co-treated with the compound] affects the expression of PPARA mRNA (PMID 23783067)
- [Fats, Unsaturated co-treated with the compound co-treated with Aspartame] affects the expression of PPARA mRNA (PMID 23783067)
- [Fats, Unsaturated co-treated with the compound co-treated with Aspartame] affects the expression of PPARD mRNA (PMID 23783067)
- [Fats, Unsaturated co-treated with the compound co-treated with Aspartame] affects the expression of PPARG mRNA (PMID 23783067)
- PPARG protein affects the susceptibility to the compound (PMID 15231871)
- [Fats, Unsaturated co-treated with the compound] affects the expression of PPARGC1A mRNA (PMID 23783067)
- [Fats, Unsaturated co-treated with the compound co-treated with Aspartame] affects the expression of PPARGC1A mRNA (PMID 23783067)
- [the compound co-treated with High Fructose Corn Syrup] results in decreased expression of PPARGC1A mRNA (PMID 20111022)
- [the compound co-treated with Trans Fatty Acids] results in decreased expression of PPARGC1A mRNA (PMID 19001666)
- the compound results in increased expression of and results in increased acetylation of PPARGC1A protein (PMID 19724016)
- SRT1720 inhibits the reaction [the compound results in increased acetylation of PPARGC1A protein] (PMID 19724016)
- SRT1720 promotes the reaction [the compound results in increased expression of PPARGC1A protein] (PMID 19724016)
- [Trans Fatty Acids co-treated with the compound] results in increased expression of PPP3R1 mRNA (PMID 22078008)
- [the compound co-treated with High Fructose Corn Syrup] results in decreased expression of PPRC1 mRNA (PMID 20111022)
- [the compound co-treated with High Fructose Corn Syrup] results in increased expression of PRDX2 mRNA (PMID 20111022)
- [Fats, Unsaturated co-treated with the compound] affects the expression of PRDX5 mRNA (PMID 23783067)
- [Fats, Unsaturated co-treated with the compound co-treated with Aspartame] affects the expression of PRDX5 mRNA (PMID 23783067)
- [Trans Fatty Acids co-treated with the compound] results in increased expression of PRG4 mRNA (PMID 22078008)
- [Trans Fatty Acids co-treated with the compound] results in increased expression of PSMC2 mRNA (PMID 22078008)
- [Trans Fatty Acids co-treated with the compound] results in increased expression of PSMD14 mRNA (PMID 22078008)
- [Trans Fatty Acids co-treated with the compound] results in increased expression of PSMD9 mRNA (PMID 22078008)
- [the compound co-treated with Trans Fatty Acids] results in increased expression of PTGER3 mRNA (PMID 19001666)
- [the compound co-treated with High Fructose Corn Syrup] results in increased expression of PXMP2 mRNA (PMID 20111022)
- [the compound co-treated with Trans Fatty Acids] results in increased expression of PXMP4 mRNA (PMID 19001666)
- [the compound co-treated with High Fructose Corn Syrup] results in increased expression of RAN mRNA (PMID 20111022)
- [Trans Fatty Acids co-treated with the compound] results in increased expression of RAPGEF6 mRNA (PMID 22078008)
- [the compound co-treated with High Fructose Corn Syrup] results in increased expression of RARB mRNA (PMID 20111022)
- [Trans Fatty Acids co-treated with the compound] results in increased expression of RBP4 protein (PMID 19001666)
- [Trans Fatty Acids co-treated with the compound] results in increased expression of RCN1 mRNA (PMID 22078008)
- [Trans Fatty Acids co-treated with the compound] results in increased expression of RCN3 mRNA (PMID 22078008)
- [the compound co-treated with High Fructose Corn Syrup] results in increased expression of RDH16 mRNA (PMID 20111022)
- Resveratrol inhibits the reaction [the compound results in increased expression of RELA mRNA] (PMID 28708105)
- SB 203580 inhibits the reaction [the compound results in increased expression of REST mRNA] (PMID 16782274)
- Glycine affects the reaction [the compound affects the expression of RETN protein] (PMID 18930730)
- Pioglitazone inhibits the reaction [the compound results in increased expression of RETN mRNA] (PMID 27918843)
- Pioglitazone inhibits the reaction [the compound results in increased secretion of RETN protein] (PMID 27918843)
- Plant Extracts inhibits the reaction [the compound results in increased expression of RETN mRNA] (PMID 27918843)
- [Trans Fatty Acids co-treated with the compound] results in increased expression of RIDA mRNA (PMID 22078008)
- [Fats, Unsaturated co-treated with the compound co-treated with Aspartame] affects the expression of ROCK1 mRNA (PMID 23783067)
- [the compound co-treated with Trans Fatty Acids] results in increased expression of ROMO1 mRNA (PMID 19001666)
- [Trans Fatty Acids co-treated with the compound] results in increased expression of RPS27L mRNA (PMID 22078008)
- [Trans Fatty Acids co-treated with the compound] results in increased expression of RRAS2 mRNA (PMID 22078008)
- [Fats, Unsaturated co-treated with the compound] affects the expression of S100A13 mRNA (PMID 23783067)
- [Fats, Unsaturated co-treated with the compound co-treated with Aspartame] affects the expression of S100A13 mRNA (PMID 23783067)
- [Fats, Unsaturated co-treated with the compound] affects the expression of S100A8 mRNA (PMID 23783067)
- [Fats, Unsaturated co-treated with the compound co-treated with Aspartame] affects the expression of S100A8 mRNA (PMID 23783067)
- [the compound co-treated with Trans Fatty Acids] results in increased expression of SCARB1 mRNA (PMID 19001666)
- [the compound co-treated with Trans Fatty Acids] affects the expression of SCD2 mRNA (PMID 19001666)
- [the compound co-treated with High Fructose Corn Syrup] results in decreased expression of SCD4 mRNA (PMID 20111022)
- [the compound co-treated with Trans Fatty Acids] results in increased expression of SCD4 mRNA (PMID 19001666)
- [Trans Fatty Acids co-treated with the compound] results in increased expression of SCD4 mRNA (PMID 22078008)
- [Fats, Unsaturated co-treated with the compound] affects the expression of SDHB mRNA (PMID 23783067)
- [Fats, Unsaturated co-treated with the compound co-treated with Aspartame] affects the expression of SDHB mRNA (PMID 23783067)
- [Trans Fatty Acids co-treated with the compound] results in increased expression of SIK1 mRNA (PMID 22078008)
- [Fats, Unsaturated co-treated with the compound co-treated with Aspartame] affects the expression of SIRT1 mRNA (PMID 23783067)
- [Resveratrol co-treated with the compound] results in increased expression of SIRT1 protein (PMID 28708105)
- [Fats, Unsaturated co-treated with the compound co-treated with Aspartame] affects the expression of SIRT2 mRNA (PMID 23783067)
- [the compound co-treated with Trans Fatty Acids] results in increased expression of SLC22A1 mRNA (PMID 19001666)
- [the compound co-treated with Trans Fatty Acids] results in increased expression of SLC22A18 mRNA (PMID 19001666)
- [the compound co-treated with Trans Fatty Acids] results in increased expression of SLC25A1 mRNA (PMID 19001666)
- [the compound co-treated with Trans Fatty Acids] results in increased expression of SLC25A10 mRNA (PMID 19001666)
- [the compound co-treated with High Fructose Corn Syrup] results in decreased expression of SLC25A12 mRNA (PMID 20111022)
- [the compound co-treated with High Fructose Corn Syrup] results in decreased expression of SLC25A25 mRNA (PMID 20111022)
- [the compound co-treated with High Fructose Corn Syrup] results in decreased expression of SLC25A33 mRNA (PMID 20111022)
- [the compound co-treated with Trans Fatty Acids] results in increased expression of SLC27A1 mRNA (PMID 19001666)
- [the compound co-treated with High Fructose Corn Syrup] results in decreased expression of SLC28A1 mRNA (PMID 20111022)
- [Rosiglitazone co-treated with the compound] results in decreased expression of SLC2A1 mRNA (PMID 18048028)
- [the compound co-treated with Trans Fatty Acids] results in decreased expression of SLC2A1 mRNA (PMID 19001666)
- [the compound co-treated with Trans Fatty Acids] results in increased expression of SLC2A12 mRNA (PMID 19001666)
- Resveratrol inhibits the reaction [the compound results in increased expression of SLC2A2 mRNA] (PMID 28708105)
- Resveratrol inhibits the reaction [the compound results in increased expression of SLC2A2 protein] (PMID 28708105)
- Atorvastatin inhibits the reaction [the compound results in decreased expression of SLC2A4 mRNA] (PMID 25834641)
- Atorvastatin inhibits the reaction [the compound results in decreased expression of SLC2A4 protein] (PMID 25834641)
- Atorvastatin inhibits the reaction [the compound results in increased expression of SLC2A4 mRNA] (PMID 19800637)
- Atorvastatin inhibits the reaction [the compound results in increased expression of SLC2A4 protein] (PMID 19800637)
- Resveratrol inhibits the reaction [the compound results in decreased expression of SLC2A4 mRNA] (PMID 28708105)
- Resveratrol inhibits the reaction [the compound results in decreased expression of SLC2A4 protein] (PMID 28708105)
- Tea inhibits the reaction [the compound results in decreased expression of SLC2A4 protein] (PMID 29679905)
- [the compound co-treated with Trans Fatty Acids] results in increased expression of SLC2A8 mRNA (PMID 19001666)
- [Trans Fatty Acids co-treated with the compound] results in increased expression of SLC35B1 mRNA (PMID 22078008)
- [the compound co-treated with Trans Fatty Acids] results in increased expression of SLC36A2 mRNA (PMID 19001666)
- [the compound co-treated with Trans Fatty Acids] results in decreased expression of SLC38A4 mRNA (PMID 19001666)
- [Fats, Unsaturated co-treated with the compound co-treated with Aspartame] affects the expression of SLC4A2 mRNA (PMID 23783067)
- [Fats, Unsaturated co-treated with the compound] affects the expression of SLC8A1 mRNA (PMID 23783067)
- [Fats, Unsaturated co-treated with the compound co-treated with Aspartame] affects the expression of SLC8A1 mRNA (PMID 23783067)
- SRT1720 inhibits the reaction [the compound results in increased expression of SOD1 mRNA] (PMID 19724016)
- SRT1720 inhibits the reaction [the compound results in increased expression of SOD1 protein] (PMID 19724016)
- [the compound co-treated with Trans Fatty Acids] results in increased expression of SORL1 mRNA (PMID 19001666)
- 3-(4-(4-(3-methyl-1-phenyl-1H-pyrazol-5-yl)piperazin-1-yl)pyrrolidin-2-ylcarbonyl)thiazolidine affects the reaction [[Dietary Fats co-treated with the compound] affects the expression of SREBF1 mRNA] (PMID 26670228)
- [Dietary Fats co-treated with the compound] affects the expression of SREBF1 mRNA (PMID 26670228)
- [the compound co-treated with Trans Fatty Acids] results in increased expression of SREBF1 mRNA (PMID 19001666)
- SRT1720 inhibits the reaction [the compound results in increased expression of SREBF1 mRNA] (PMID 19724016)
- SRT1720 inhibits the reaction [the compound results in increased expression of SREBF1 protein] (PMID 19724016)
- [Fats, Unsaturated co-treated with the compound co-treated with Aspartame] affects the expression of SREBF2 mRNA (PMID 23783067)
- [the compound co-treated with High Fructose Corn Syrup] results in increased expression of SREBF2 mRNA (PMID 20111022)
- [the compound co-treated with High Fructose Corn Syrup] results in increased expression of ST6GALNAC4 mRNA (PMID 20111022)
- [Fats, Unsaturated co-treated with the compound co-treated with Aspartame] affects the expression of STAT3 mRNA (PMID 23783067)
- [Trans Fatty Acids co-treated with the compound] results in decreased expression of STK26 mRNA (PMID 22078008)
- [Trans Fatty Acids co-treated with the compound] results in increased expression of STK35 mRNA (PMID 22078008)
- [Fats, Unsaturated co-treated with the compound] affects the expression of SURF1 mRNA (PMID 23783067)
- [Fats, Unsaturated co-treated with the compound co-treated with Aspartame] affects the expression of SURF1 mRNA (PMID 23783067)
- [Trans Fatty Acids co-treated with the compound] results in increased expression of TAF1A mRNA (PMID 22078008)
- [Trans Fatty Acids co-treated with the compound] results in increased expression of TAL2 mRNA (PMID 22078008)
- [Fats, Unsaturated co-treated with the compound] affects the expression of TFAM mRNA (PMID 23783067)
- [Fats, Unsaturated co-treated with the compound co-treated with Aspartame] affects the expression of TFAM mRNA (PMID 23783067)
- [the compound co-treated with Trans Fatty Acids] results in increased expression of TFR2 mRNA (PMID 19001666)
- [the compound co-treated with Trans Fatty Acids] results in increased expression of TFRC mRNA (PMID 19001666)
- [Fats, Unsaturated co-treated with the compound co-treated with Aspartame] affects the expression of THBS1 mRNA (PMID 23783067)
- [Trans Fatty Acids co-treated with the compound] results in increased expression of TIPRL mRNA (PMID 22078008)
- [Trans Fatty Acids co-treated with the compound] results in increased expression of TMC6 mRNA (PMID 22078008)

Compound: Sodium Glutamate (MeSH D012970)
